Benzoyl peroxide
KEGG compound C19346

Properties:
* Formula: C14H10O4
* Exact mass: 242.0579
* Mol weight: 242.23

Comment:
* Same as: D03093

Cross-references:
* CAS: 94-36-0
* PubChem: 124490018
